Causal activity model. Organism: Mus musculus.

1. activity of Umod [mutant phenotype: PMID 15522986]
   is causally upstream of or within gene expression [mutant phenotype: PMID 15522986]

2. activity of Umod [mutant phenotype: PMID 15522986]
   is causally upstream of or within response to water deprivation [mutant phenotype: PMID 15522986]

3. activity of Umod [mutant phenotype: PMID 15522986]
   is causally upstream of or within renal water homeostasis [mutant phenotype: PMID 15522986]

4. activity of Umod [mutant phenotype: PMID 15522986]
   is causally upstream of or within juxtaglomerular apparatus development [mutant phenotype: PMID 15522986]

5. activity of Umod [mutant phenotype: PMID 15522986]
   is causally upstream of or within loop of Henle development [mutant phenotype: PMID 15522986]

6. activity of Umod [mutant phenotype: PMID 15522986]
   is causally upstream of or within glomerular filtration [mutant phenotype: PMID 15522986]

Gene products: Umod

Model: Mouse Umod PMID:15522986